Complex: ESR1-EP300-NCOA2 complex
Species: Homo sapiens
Database: CORUM
Description: Efficient acetylation of the chromatin template by EP300 required estrogen receptor alpha (ESR1), estradiol (E2) and NCOA2 (SRC2).
Synonyms: ESR1-EP300-SRC2 complex
Functions: histone acetyltransferase activity; nucleus; DNA-templated transcription initiation; response to estradiol
Drugs: Using chromatin assembly experiments, it was shown that estradiol (E2) activates the formation of the ESR1-EP300-NCOA2 complex (PMID: 11689448).
Purification: pull down
Reference: PMID 11689448

Subunits (3):
- EP300 (EP300 lysine acetyltransferase): Histone acetyltransferase p300
- ESR1 (estrogen receptor 1): Estrogen receptor
- NCOA2 (nuclear receptor coactivator 2): Nuclear receptor coactivator 2
